trehalose biosynthesis VI

Source: MetaCyc pathway diagram

Identifier: PWY-5983

Processes:
1. an NDP-α-D-glucose + D-glucopyranose <=> α,α-trehalose + a nucleoside diphosphate + H+
   catalysed by: TreT (needs or is activated by Mg2+)
